A compound

Properties
Formula: C15H22O2
Exact mass: 234.1620
Mol weight: 234.33

Reactions
(S)-beta-Macrocarpene + 3 Oxygen + 3 [Reduced NADPH---hemoprotein reductase] <=> this compound + 4 H2O + 3 [Oxidized NADPH---hemoprotein reductase] (R12226, EC 1.14.14.160)
(4S)-4-(5,5-Dimethylcyclohex-1-en-1-yl)cyclohex-1-ene-1-carbaldehyde + Oxygen + [Reduced NADPH---hemoprotein reductase] <=> this compound + H2O + [Oxidized NADPH---hemoprotein reductase] (R12229, EC 1.14.14.160)

This compound is Zealexin A1.
KEGG compound C22011
Also called: (4S)-4-(5,5-Dimethylcyclohex-1-en-1-yl)cyclohex-1-ene-1-carboxylate

Cross-references
PubChem: 384585071
